Organism: Salmonella paratyphi C (strain RKS4594)

Sub-pathway: GMP from XMP (L-Gln route)
Step 1 of 1: GMP synthase [glutamine-hydrolyzing], gene guaA (SPC_1145), UniProt C0PYP4, EC 6.3.5.2
  XMP + L-glutamine + ATP + H2O = GMP + L-glutamate + AMP + diphosphate + 2 H(+) [RHEA:11680]
  Evidence for the pathway: by sequence model

Pathway: GMP biosynthesis (purine metabolism) in Salmonella paratyphi C (strain RKS4594).
